Organism: Homo sapiens

Regulation collected from pathway and interaction resources:
- AR (Androgen receptor) regulates transcription of [this gene product] [HTRIdb; PMID 20610535]
- E2F4 (Transcription factor E2F4) regulates transcription of [this gene product] [HTRIdb; PMID 17531812]
- MEF2C (Myocyte-specific enhancer factor 2C) induces transcription of [this gene product] [Pavlidis2021; PMID 17341303]
- NFATC4 (Nuclear factor of activated T-cells, cytoplasmic 4) induces transcription of [this gene product] [GEREDB, Pavlidis2021; PMID 17341303]
- NFKB1 (Nuclear factor NF-kappa-B p105 subunit) induces transcription of [this gene product] [Pavlidis2021; PMID 17341303]
- Binding partners, no direction known: ACTN1 [HINT, HPRD, HuRI, InnateDB, IntAct, SPIKE; PMID 25910212, 11842093, 25416956, 32296183, 16713569]; ACTN2 [HINT, HPRD, InnateDB, IntAct, SPIKE; PMID 25910212, 11842093, 25416956, 31515488, 16713569]; ACTN4 [HINT, HPRD, HuRI, InnateDB, IntAct, SPIKE; PMID 25910212, 26871637, 16189514, 25416956, 19447967, 32296183, 16713569]; EWSR1 [HPRD, SPIKE; PMID 16189514, 16713569]; PPP3CA [HPRD, SPIKE; PMID 11842093, 16189514]

Intercellular roles and location: intracellular

Target: MYOZ2
Identifier: Q9NPC6
Protein name: Myozenin-2